CDC5L (cell division cycle 5 like)
Homo sapiens, TRRUST v2

Content: regulatory links found by sentence-based text mining and checked by hand

Targets, direction not stated (1):
- PLRG1 (pleiotropic regulator 1): PMID 11544257
